# Tocainide
Organism: Homo sapiens

Receptors in cell-cell communication lists:
- SCN5A (Sodium channel protein type 5 subunit alpha): listed by MetaLinksDB; metabolite inhibition; score 800